Caption: In the left, a metabolic pathway in a cell is considered that synthesizes the target product P. The red values indicate positive values for the standard Gibbs free energy change ( [in kJ/mol]) and thus potential thermodynamic bottlenecks. With an allowed concentration range from 1 M to 10 M for all metabolites except for Pex, where a minimum concentration of 5 M was assumed to consider product synthesis under high external product concentrations, a negative optimal MDF (OptMDF) value would follow, indicating thermodynamic infeasibility of product synthesis in the single strain. In the two-strain community (right), the pathway is divided and an exchange of metabolite B introduced. With this, individual concentrations of metabolite X can be adjusted in the two strains by which thermodynamic feasibility (a positive OptMDF) of the overall transformation is achieved (the blue triangles indicate the direction of the concentrations of X (high/low) when maximizing the driving force). Black arrows in the two-strain solution indicate active and grey arrows inactive reactions.
Paper: Designing microbial communities to maximize the thermodynamic driving force for the production of chemicals. Pavlos Stephanos Bekiaris, et al. PLoS Comput Biol. 2021 Jun;17(6):e1009093. PMC8232427, F2
Pathway figure: Example illustrating how division of labor may lead to a thermodynamic advantage in the production of a target metabolite
